RPL27A: pathway-derived functional interactions
Reactome functional interaction network. Organism: Homo sapiens.

RPL27A acts on [catalysis, same complex, shared input] EEF1A1.
RPL27A acts on [catalysis] EIF2S1, EIF2S2, EIF2S3.
RPL27A acts on and is acted on by [catalysis, same complex, shared input] FAU, RPL10, RPL10A, RPL11, RPL12, RPL13, RPL13A, RPL14, RPL15, RPL17, RPL18, RPL18A, RPL19, RPL21, RPL22, RPL23, RPL23A, RPL24, RPL26, RPL27, RPL28, RPL29, RPL3, RPL30, RPL31, RPL32, RPL34, RPL35, RPL35A, RPL36, RPL36A, RPL37, RPL37A, RPL38, RPL39, RPL4, RPL41, RPL5, RPL6, RPL7, RPL7A, RPL8, RPL9, RPLP0, RPLP1, RPLP2, RPS10, RPS11, RPS12, RPS13, RPS14, RPS15, RPS15A, RPS16, RPS17, RPS18, RPS19, RPS2, RPS20, RPS21, RPS23, RPS24, RPS25, RPS26, RPS27, RPS27A, RPS28, RPS29, RPS3, RPS3A, RPS4X, RPS4Y1, RPS5, RPS6, RPS7, RPS8, RPS9, RPSA, UBA52.
RPL27A is acted on by [activation] DNAJC3, GRSF1.
RPL27A is acted on by [catalysis, same complex, shared input] SECISBP2.
RPL27A is acted on by [catalysis] RIOX2, SEC11A, SEC11C, SPCS1, SPCS2, SPCS3.
RPL27A is functionally linked, without direction, to [same complex, shared input] CASC3, DDOST, EEFSEC, EIF4A3, EIF4G1, EIF5B, ETF1, GSPT1, GSPT2, IMPACT, MAGOH, MAGOHB, NCBP1, NCBP2, PABPC1, PPP2CA, PPP2R1A, PPP2R2A, RBM8A, RNPS1, RPN1, RPN2, SEC61B, SEC61G, SMG1, SMG5, SMG6, SMG7, SMG8, SMG9, SRP14, SRP19, SRP54, SRP68, SRP72, SRP9, SRPRA, SRPRB, SSR1, SSR2, SSR3, SSR4, TRAM1, UPF1, UPF2, UPF3A, UPF3B.
RPL27A is functionally linked, without direction, to [same complex] EIF2AK4, GCN1.
RPL27A is functionally linked, without direction, to [shared input] DCP1A, EEF2, EIF1AX, PNRC2.